Reaction: N,N-Dimethyl-4-nitrosoaniline + Citronellol <-> 4-(Hydroxylamino)-N,N-dimethylaniline + Citronellal (SABIO-RK)

Rhodococcus erythropolis: NDMA-dependent alcohol dehydrogenase (EC 1.1.99.36), P81747. Source: Nicotinoprotein (NADH-containing) alcohol dehydrogenase from Rhodococcus erythropolis DSM 1069: an efficient catalyst for coenzyme-independent oxidation of a broad spectrum of alcohols and the interconversion of alcohols and aldehydes (PMID 10784035).
  Citronellol + N,N-Dimethyl-4-nitrosoaniline => Citronellal + 4-(Hydroxylamino)-N,N-dimethylaniline; rate law Allosteric feedback inhibition; pH 7, 20 °C; Vmax 3.167e-05 mol s^-1 g^-1, concentration(N,N-Dimethyl-4-nitrosoaniline) 2.8e-05 M, concentration(Citronellol) 1e-06 to 0.2 M, Km(Citronellol) 1e-06 M, Ki(Citronellol) 0.00011 M, Vmax/Km(Citronellol) 3.2e+05 s^-1 g^-1